Left side:
- decanoyl-CoA [decanoyl-CoA(4−)]: CHEBI:61430; formula C31H50N7O17P3S, charge -4; SMILES CCCCCCCCCC(=O)SCCNC(=O)CCNC(=O)[C@H](O)C(C)(C)COP(=O)([O-])OP(=O)([O-])OC[C@H]1O[C@@H](n2cnc3c(N)ncnc32)[C@H](O)[C@@H]1OP(=O)([O-])[O-]
- oxidized [electron-transfer flavoprotein]: GENERIC:10685; reactive part FAD (CHEBI:57692)
- H(+) [hydron]: CHEBI:15378; formula H, charge 1; SMILES [H+]
Right side:
- (2E)-decenoyl-CoA [trans-dec-2-enoyl-CoA(4−)]: CHEBI:61406; formula C31H48N7O17P3S, charge -4; SMILES CCCCCCC/C=C/C(=O)SCCNC(=O)CCNC(=O)[C@H](O)C(C)(C)COP(=O)([O-])OP(=O)([O-])OC[C@H]1O[C@@H](n2cnc3c(N)ncnc32)[C@H](O)[C@@H]1OP(=O)([O-])[O-]
- reduced [electron-transfer flavoprotein]: GENERIC:10686; reactive part FADH2 (CHEBI:58307)
Reaction SMILES (left to right): CCCCCCCCCC(=O)SCCNC(=O)CCNC(=O)[C@H](O)C(C)(C)COP(=O)([O-])OP(=O)([O-])OC[C@H]1O[C@@H](N2C=NC3=C(N)N=CN=C32)[C@H](O)[C@@H]1OP(=O)([O-])[O-].CC1=CC2=C(C=C1C)N(C[C@H](O)[C@H](O)[C@H](O)COP(=O)([O-])OP(=O)([O-])OC[C@H]1O[C@@H](N3C=NC4=C3N=CN=C4N)[C@H](O)[C@@H]1O)C1=NC(=O)[N-]C(=O)C1=N2.[H+]>>CCCCCCC/C=C/C(=O)SCCNC(=O)CCNC(=O)[C@H](O)C(C)(C)COP(=O)([O-])OP(=O)([O-])OC[C@H]1O[C@@H](N2C=NC3=C(N)N=CN=C32)[C@H](O)[C@@H]1OP(=O)([O-])[O-].CC1=CC2=C(C=C1C)N(C[C@H](O)[C@H](O)[C@H](O)COP(=O)([O-])OP(=O)([O-])OC[C@H]1O[C@@H](N3C=NC4=C3N=CN=C4N)[C@H](O)[C@@H]1O)C1=C(N2)C(=O)NC(=O)N1
Status: approved, chemically balanced.

Enzymes curated in Swiss-Prot (17 proteins, 9 organisms):
- Homo sapiens (Human): ACADM, Medium-chain specific acyl-CoA dehydrogenase, mitochondrial (P11310; physiological direction left-to-right; experimental; PMID:21237683, PMID:8823175); ACADL, Long-chain specific acyl-CoA dehydrogenase, mitochondrial (P28330; physiological direction left-to-right; experimental; PMID:21237683, PMID:8155643, PMID:8823175); ACAD9, Complex I assembly factor ACAD9, mitochondrial (Q9H845; physiological direction left-to-right; experimental; PMID:16020546, PMID:24158852)
- Mycobacterium tuberculosis (strain ATCC 25618 / H37Rv): fadE5, Broad-specificity linear acyl-CoA dehydrogenase FadE5 (O53666; experimental; PMID:32601219)
- Mycolicibacterium smegmatis (strain ATCC 700084 / mc(2)155) (Mycobacterium smegmatis): fadE5, Broad-specificity linear acyl-CoA dehydrogenase FadE5 (Q3L887; experimental; PMID:32601219)
- Rattus norvegicus (Rat): Acad9, Complex I assembly factor ACAD9, mitochondrial (B1WC61; physiological direction left-to-right; by similarity); Acadm, Medium-chain specific acyl-CoA dehydrogenase, mitochondrial (P08503; physiological direction left-to-right; experimental; PMID:3968063); Acadl, Long-chain specific acyl-CoA dehydrogenase, mitochondrial (P15650; physiological direction left-to-right; experimental; PMID:3968063)
- Bos taurus (Bovine): ACADM, Medium-chain specific acyl-CoA dehydrogenase, mitochondrial (Q3SZB4; physiological direction left-to-right; by similarity)
- Macaca fascicularis (Crab-eating macaque) (Cynomolgus monkey): ACADL, Long-chain specific acyl-CoA dehydrogenase, mitochondrial (Q60HI0; physiological direction left-to-right; by similarity); ACADM, Medium-chain specific acyl-CoA dehydrogenase, mitochondrial (Q8HXY8; physiological direction left-to-right; by similarity)
- Mus musculus (Mouse): Acadm, Medium-chain specific acyl-CoA dehydrogenase, mitochondrial (P45952; physiological direction left-to-right; by similarity); Acadl, Long-chain specific acyl-CoA dehydrogenase, mitochondrial (P51174; physiological direction left-to-right; by similarity); Acad9, Complex I assembly factor ACAD9, mitochondrial (Q8JZN5; physiological direction left-to-right; by similarity)
- Pan troglodytes (Chimpanzee): ACADM, Medium-chain specific acyl-CoA dehydrogenase, mitochondrial (A5A6I0; physiological direction left-to-right; by similarity)
- Sus scrofa (Pig): ACADM, Medium-chain specific acyl-CoA dehydrogenase, mitochondrial (P41367; physiological direction left-to-right; by similarity); ACADL, Long-chain specific acyl-CoA dehydrogenase, mitochondrial (P79274; physiological direction left-to-right; by similarity)

Literature: PMID:8155643, PMID:16020546, PMID:8823175, PMID:21237683

These participants make up RHEA:48176: decanoyl-CoA + oxidized [electron-transfer flavoprotein] + H(+) = (2E)-decenoyl-CoA + reduced [electron-transfer flavoprotein]
Gene Ontology function: GO:0070991 medium-chain fatty acyl-CoA dehydrogenase activity
Cross-references: MetaCyc RXN-13615
Specific form of: a medium-chain 2,3-saturated fatty acyl-CoA + oxidized [electron-transfer flavoprotein] + H(+) = a medium-chain (2E)-enoyl-CoA + reduced [electron-transfer flavoprotein] (RHEA:14477)
